Defective OPLAH causes OPLAHD

Organism: Homo sapiens
Source: Reactome R-HSA-5578998

Parent pathway: Metabolic disorders of biological oxidation enzymes

The gamma-glutamyl cycle is a six-enzyme cycle that represents the primary pathway for glutathione synthesis and degradation. One step is the cleavage of 5-oxo-L-proline (OPRO) to form L-glutamate, coupled to the hydrolysis of ATP. This is catalysed by 5-oxoprolinase (OPLAH) is a homodimeric, cytosolic protein. Defects in OPLAH can cause 5-oxoprolinase deficiency (OPLAHD; MIM:260005), an extremely rare disorder of the gamma-glutamyl cycle about which debate continues as to whether it is a disorder or just a biochemical condition with no adverse clinical effects apart from 5-oxoprolinuria (Calpena et al. 2013, Almaghlouth et al. 2012, Aoyama & Nakaki 2013).
References, PMID: 24145751, 21651516, 23430506

Steps:

Step 1. Defective OPLAH does not hydrolyse OPRO
The gamma-glutamyl cycle is a six-enzyme cycle that represents the primary pathway for glutathione synthesis and degradation. One step is the cleavage of 5-oxo-L-proline (OPRO) to form L-glutamate, coupled to the hydrolysis of ATP. This is catalysed by 5-oxoprolinase (OPLAH) is a homodimeric, cytosolic protein. Defects in OPLAH can cause 5-oxoprolinase deficiency (OPLAHD; MIM:260005), an extremely rare disorder of the gamma-glutamyl cycle about which debate continues as to whether it is a disorder or just a biochemical condition with no adverse clinical effects apart from 5-oxoprolinuria. Mutations that can cause OPLAHD are S323R, V1089I and H870Pfs*92 (Calpena et al. 2013, Almaghlouth et al. 2012).
Failed reaction: it does not take place, and no products form. Normal inputs: OPRO + 2 H2O + ATP
Location: cytosol
Defective catalyst: OPLAH mutants, lacking its normal 5-oxoprolinase (ATP-hydrolyzing) activity (EC 3.5.2.9)
Where:
  OPRO = 5-oxo-L-prolinate
  OPLAH mutants = any of OPLAH H870Pfs*92, OPLAH S323R, OPLAH V1089I
  OPLAH H870Pfs*92: with Replacement of residues 870 to 960 by PLHHAATGGCRLSVLQTCPGGRLPGGGGDGGPAGARQGPQLQRNQKPARQPVGPPCPGGSQPEGHPAGGGAHWAVRPGRGAGLHGPYSGKR
References, PMID: 21651516, 23430506

Members (1): OPLAH